# DNA containing guanine
KEGG compound C11475

[Properties]
* Formula: C10H14N5O7P(C5H8O5PR)n(C5H8O5PR)n

[Reactions]
* DNA containing 6-O-methylguanine + [Protein]-L-cysteine <=> Protein S-methyl-L-cysteine + DNA containing guanine (R04314, EC 2.1.1.63)
* dGTP + Depurinated DNA <=> Deoxyribose triphosphate + DNA containing guanine (R07278, EC 2.6.99.1)
* DNA 2,6-diamino-5-formamido-3,4-dihydro-4-oxopyrimidine <=> DNA containing guanine + H2O (R08403, EC 4.3.2.4)

[Comment]
* Generic compound in reaction hierarchy

[Cross-references]
* PubChem: 13645
* ChEBI: 4300
